Complex: Sur1p/Csg2p complex
Organism: Saccharomyces cerevisiae S288C
Source: CYC2008 curated catalogue

Subunits:
1. CSG2
2. SUR1

Method: Affinity Capture-Western
References: PMID 12954640